Organism: Arabidopsis thaliana

Receptors in cell-cell communication lists:
1. NTL9 (Protein NTM1-like 9): listed by PlantPhoneDB; from STRING; from IntAct
2. PDLP1 (Plasmodesmata-located protein 1): listed by PlantPhoneDB; from BIOGRID

Ligand: AT4G28780